Pathway: L-arginine biosynthesis
Organism: Hydrogenobaculum sp. (strain Y04AAS1)

Class: Amino-acid biosynthesis

Sub-pathway: L-arginine from L-ornithine and carbamoyl phosphate
Step 3 of 3: Argininosuccinate lyase, gene argH (HY04AAS1_0158), UniProt B4U6T9, EC 4.3.2.1
  2-(N(omega)-L-arginino)succinate = fumarate + L-arginine [RHEA:24020]
  Location: Cytoplasm
  Evidence for the pathway: by sequence model

Sub-pathway: N(2)-acetyl-L-ornithine from L-glutamate
Step 2 of 4: Acetylglutamate kinase, gene argB (HY04AAS1_0327), UniProt B4U7A6, EC 2.7.2.8
  N-acetyl-L-glutamate + ATP = N-acetyl-L-glutamyl 5-phosphate + ADP [RHEA:14629]
  Location: Cytoplasm
  Evidence for the pathway: by sequence model
